Caption: In uninfected cells, nuclear N does not associate with SPL6; as a result defense genes are not transcribed. Following TMV infection, there are 3 distinct phases for successful activation of a defense response. In phase I (Effector association), the viral effector promotes the relocalization of chloroplast NRIP1 into the cytoplasm and the p50-U1 and NRIP1 complex associates with N. This ternary complex could, by an as yet unknown mechanism, promote an ATP-dependent conformational change in N potentiating it for further signaling events. The NGK221-222AA P-loop mutant can associate with p50-U1 but is unable to undergo the conformational change and hence is not activated. p50-Ob from the non-eliciting TMV-Ob strain can also associate with N, but may not be able to induce a conformational change. Phase II (Activation) - The ATP bound N may associate with nuclear SPL6 (pathway A) thereby activating defense gene expression. Alternately, N undergoes TIR domain-mediated oligomerization leading to recruitment of unknown host protein(s) that activate(s) N. This oligomerized N complex may associate with nuclear SPL6 (pathway B). In phase III (transcriptional regulation), activated N associates with SPL6. This either enhances SPL6 interaction with the specific defense responsive gene promoters or leads to recruitment of transcription machinery. The end result is the transcription of key immune response genes whose products are required for efficient induction of HR-PCD and defense.
Paper: Novel Positive Regulatory Role for the SPL6 Transcription Factor in the N TIR-NB-LRR Receptor-Mediated Plant Innate Immunity. Meenu S. Padmanabhan, et al. PLoS Pathog. 2013 Mar;9(3):e1003235. PMC3597514, F7
Pathway figure: Novel Positive Regulatory Role for the SPL6 Transcription Factor in the N TIR-NB-LRR Receptor-Mediated Plant Innate Immunity
